Relations of Homo sapiens TBC1D3JP in Comparative Toxicogenomics Database, through Pathway Commons

TBC1D3JP is affected by Aflatoxin B2 alpha [PMID 30157460]; benzo[e]pyrene [PMID 30157460]; methapyrilene [PMID 30157460].